Pathway: glycine biosynthesis
Organism: Streptococcus pneumoniae (strain ATCC BAA-255 / R6)

Class: Amino-acid biosynthesis

Sub-pathway: glycine from L-serine
Step 1 of 1: Serine hydroxymethyltransferase, gene glyA (spr0928), UniProt Q8DPZ0, EC 2.1.2.1
  (6R)-5,10-methylene-5,6,7,8-tetrahydrofolate + glycine + H2O = (6S)-5,6,7,8-tetrahydrofolate + L-serine [RHEA:15481]
  Cofactors: pyridoxal 5'-phosphate
  Location: Cytoplasm
  Function: Catalyzes the reversible interconversion of serine and glycine with tetrahydrofolate (THF) serving as the one-carbon carrier. This reaction serves as the major source of one-carbon groups required for the biosynthesis of purines, thymidylate, methionine, and other important biomolecules. Also exhibits THF-independent aldolase activity toward beta-hydroxyamino acids, producing glycine and aldehydes, via a retro-aldol mechanism.
  Evidence for the pathway: by sequence model
